MNXR168479: reaction in the MetaNetX namespace

Reaction: diphosphate + 9-decenoyl-CoA + AMP = ATP + 9-decenoate + CoA
Mass and charge balanced.

The same reaction in each source database:
- Rhea 44228: 9-decenoate + ATP + CoA = 9-decenoyl-CoA + AMP + diphosphate
